# DLG4-DLGAP1-SHANK3 complex

Organism: Homo sapiens
Source: CORUM
Cell line: HEK cells
Purification: coimmunoprecipitation
Reference: PMID 10527873

Subunits (3):
- SHANK3 (SH3 and multiple ankyrin repeat domains 3): SH3 and multiple ankyrin repeat domains protein 3
- DLG4 (discs large MAGUK scaffold protein 4): Disks large homolog 4
- DLGAP1 (DLG associated protein 1): Disks large-associated protein 1
